Organism: Shewanella sp. (strain ANA-3)

Sub-pathway: D-glyceraldehyde 3-phosphate and glycerone phosphate from D-glucose
Step 2 of 4: Glucose-6-phosphate isomerase, gene pgi (Shewana3_3148), UniProt A0L003, EC 5.3.1.9
  alpha-D-glucose 6-phosphate = beta-D-fructose 6-phosphate [RHEA:11816]
  Location: Cytoplasm
  Evidence for the pathway: by sequence model

Sub-pathway: D-glyceraldehyde 3-phosphate from glycerone phosphate
Step 1 of 1: Triosephosphate isomerase, gene tpiA (Shewana3_1026), UniProt A0KTZ2, EC 5.3.1.1
  D-glyceraldehyde 3-phosphate = dihydroxyacetone phosphate [RHEA:18585]
  Location: Cytoplasm
  Evidence for the pathway: by sequence model

Sub-pathway: pyruvate from D-glyceraldehyde 3-phosphate
Step 2 of 5: Phosphoglycerate kinase, gene pgk (Shewana3_3351), UniProt A0L0K6, EC 2.7.2.3
  (2R)-3-phosphoglycerate + ATP = (2R)-3-phospho-glyceroyl phosphate + ADP [RHEA:14801]
  Location: Cytoplasm
  Evidence for the pathway: by sequence model
Step 3 of 5: 2,3-bisphosphoglycerate-independent phosphoglycerate mutase, gene gpmI (Shewana3_0051), UniProt A0KR77, EC 5.4.2.12
  (2R)-2-phosphoglycerate = (2R)-3-phosphoglycerate [RHEA:15901]
  Cofactors: Mn(2+)
  Evidence for the pathway: by sequence model
Step 4 of 5: Enolase, gene eno (Shewana3_1116), UniProt A0KU82, EC 4.2.1.11
  (2R)-2-phosphoglycerate = phosphoenolpyruvate + H2O [RHEA:10164]
  Cofactors: Mg(2+)
  Location: Cytoplasm. Secreted. Cell surface
  Evidence for the pathway: by sequence model

Pathway: glycolysis (carbohydrate degradation) in Shewanella sp. (strain ANA-3).
